One subsystem of OptFlux repository model iBif452, a genome-scale metabolic model of an organism that the file does not name: 21 reactions and 22 genes.

1. Asp-tRNA(Asn):L-glutamine amido-ligase (ADP-forming)
   ATP_C10H16N5O13P3 + H2O_H2O + L-Glutamine_C5H10N2O3 + L-aspartyl-tRNAAsn_C14H22NO13PR <-> ADP_C10H15N5O10P2 + 2 H+ + Phosphate_H3O4P + L-Glutamate_C5H9NO4 + Asn-tRNAAsn_C14H23N2O12PR  (cytosol)
   Genes: BIFADO_01704 and BIFADO_01703 and BIFADO_01702

2. Glu-tRNA(Gln):L-glutamine amido-ligase(ADP-forming)
   ATP_C10H16N5O13P3 + H2O_H2O + L-Glutamine_C5H10N2O3 + L-Glutamyl-tRNAGln_C20H28N6O13PR <-> ADP_C10H15N5O10P2 + 2 H+ + Phosphate_H3O4P + L-Glutamate_C5H9NO4 + Gln-tRNAGln_C20H29N7O12PR  (cytosol)
   Genes: BIFADO_01704 and BIFADO_01703 and BIFADO_01702

3. Alanyl-tRNA synthetase, EC 6.1.1.7
   ATP_C10H16N5O13P3 + L-Alanine_C3H7NO2 + tRNA(Ala)_R -> Diphosphate_H4O7P2 + AMP_C10H14N5O7P + L-Alanyl-tRNA(Ala)_C3H6NOR  (cytosol)
   Genes: BIFADO_01314

4. Arginyl-tRNA synthetase, EC 6.1.1.19
   ATP_C10H16N5O13P3 + L-Arginine_C6H14N4O2 + tRNA(Arg)_R -> Diphosphate_H4O7P2 + AMP_C10H14N5O7P + L-Arginyl-tRNA(Arg)_C6H14N4OR  (cytosol)
   Genes: BIFADO_01588

5. Aspartyl-tRNA synthetase, EC 6.1.1.12
   ATP_C10H16N5O13P3 + L-Aspartate_C4H7NO4 + tRNA(Asp)_R -> Diphosphate_H4O7P2 + AMP_C10H14N5O7P + L-Aspartyl-tRNA(Asp)_C4H5NO3R  (cytosol)
   Genes: BIFADO_00893

6. Cysteinyl-tRNA synthetase, EC 6.1.1.16
   ATP_C10H16N5O13P3 + L-Cysteine_C3H7NO2S + tRNA(Cys)_R -> Diphosphate_H4O7P2 + AMP_C10H14N5O7P + L-Cysteinyl-tRNA(Cys)_C3H6NOSR  (cytosol)
   Genes: BIFADO_00430

7. Glycyl-tRNA synthetase, EC 6.1.1.14
   ATP_C10H16N5O13P3 + Glycine_C2H5NO2 + tRNA(Gly)_R -> Diphosphate_H4O7P2 + AMP_C10H14N5O7P + Glycyl-tRNA(Gly)_C2H4NOR  (cytosol)
   Genes: BIFADO_02255

8. Histidyl-tRNA synthetase, EC 6.1.1.21
   ATP_C10H16N5O13P3 + L-Histidine_C6H9N3O2 + tRNA(His)_R -> Diphosphate_H4O7P2 + AMP_C10H14N5O7P + L-Histidyl-tRNA(His)_C6H8N3OR  (cytosol)
   Genes: BIFADO_00892

9. Isoleucyl-tRNA synthetase, EC 6.1.1.5
   ATP_C10H16N5O13P3 + L-Isoleucine_C6H13NO2 + tRNA(Ile)_R -> Diphosphate_H4O7P2 + AMP_C10H14N5O7P + L-Isoleucyl-tRNA(Ile)_C6H12NOR  (cytosol)
   Genes: BIFADO_02354

10. Leucyl-tRNA synthetase, EC 6.1.1.4
   ATP_C10H16N5O13P3 + L-Leucine_C6H13NO2 + tRNA(Leu)_R -> Diphosphate_H4O7P2 + AMP_C10H14N5O7P + L-Leucyl-tRNA(Leu)_C6H12NOR  (cytosol)
   Genes: BIFADO_00077

11. Lysyl-tRNA synthetase, EC 6.1.1.6
   ATP_C10H16N5O13P3 + L-Lysine_C6H14N2O2 + tRNA(Lys)_R -> Diphosphate_H4O7P2 + AMP_C10H14N5O7P + L-Lysine-tRNA (Lys)_C6H14N2OR  (cytosol)
   Genes: BIFADO_00639

12. Methionyl-tRNA synthetase, EC 6.1.1.10
   ATP_C10H16N5O13P3 + L-Methionine_C5H11NO2S + tRNA(Met)_R -> Diphosphate_H4O7P2 + AMP_C10H14N5O7P + L-Methionyl-tRNA (Met)_C5H10NOSR  (cytosol)
   Genes: BIFADO_02449

13. Methionyl-tRNA formyltransferase, EC 2.1.2.9
   10-Formyltetrahydrofolate_C20H23N7O7 + L-Methionyl-tRNA (Met)_C5H10NOSR -> H+ + 5,6,7,8-Tetrahydrofolate_C19H23N7O6 + N-Formylmethionyl-tRNA_C6H9NO2SR  (cytosol)
   Genes: BIFADO_00857

14. Phenylalanyl-tRNA synthetase, EC 6.1.1.20
   ATP_C10H16N5O13P3 + L-Phenylalanine_C9H11NO2 + tRNA(Phe)_R -> Diphosphate_H4O7P2 + AMP_C10H14N5O7P + L-Phenylalanyl-tRNA(Phe)_C9H10NOR  (cytosol)
   Genes: BIFADO_01959 and BIFADO_01960

15. Prolyl-tRNA synthetase, EC 6.1.1.15
   ATP_C10H16N5O13P3 + L-Proline_C5H9NO2 + tRNA(Pro)_R -> Diphosphate_H4O7P2 + AMP_C10H14N5O7P + L-Prolyl-tRNA(Pro)_C5H8NOR  (cytosol)
   Genes: BIFADO_00736

16. Seryl-tRNA synthetase, EC 6.1.1.11
   ATP_C10H16N5O13P3 + L-Serine_C3H7NO3 + tRNA(Ser)_R -> Diphosphate_H4O7P2 + AMP_C10H14N5O7P + L-Seryl-tRNA(Ser)_C3H6NO2R  (cytosol)
   Genes: BIFADO_00627

17. Seryl-tRNA synthetase (selenocystein), EC 6.1.1.11
   ATP_C10H16N5O13P3 + L-Serine_C3H7NO3 + tRNA(SeCys)_R -> Diphosphate_H4O7P2 + AMP_C10H14N5O7P + L-Seryl-tRNA(Sec)_C3H6NO2R  (cytosol)
   Genes: BIFADO_00627

18. Threonyl-tRNA synthetase, EC 6.1.1.3
   ATP_C10H16N5O13P3 + L-Threonine_C4H9NO3 + tRNA(Thr)_R -> Diphosphate_H4O7P2 + AMP_C10H14N5O7P + L-Threonyl-tRNA(Thr)_C4H8NO2R  (cytosol)
   Genes: BIFADO_01200

19. Tryptophanyl-tRNA synthetase, EC 6.1.1.2
   ATP_C10H16N5O13P3 + L-Tryptophan_C11H12N2O2 + tRNA(Trp)_R -> Diphosphate_H4O7P2 + AMP_C10H14N5O7P + L-Tryptophanyl-tRNA(Trp)_C11H11N2OR  (cytosol)
   Genes: BIFADO_00179

20. tyrosyl-tRNA synthetase, EC 6.1.1.1
   ATP_C10H16N5O13P3 + L-Tyrosine_C9H11NO3 + tRNA(Tyr)_R -> Diphosphate_H4O7P2 + AMP_C10H14N5O7P + L-Tyrosyl-tRNA(Tyr)_C9H10NO2R  (cytosol)
   Genes: BIFADO_01946

21. Valyl-tRNA synthetase, EC 6.1.1.9
   ATP_C10H16N5O13P3 + L-Valine_C5H11NO2 + tRNA(Val)_R -> Diphosphate_H4O7P2 + AMP_C10H14N5O7P + L-Valyl-tRNA(Val)_C5H10NOR  (cytosol)
   Genes: BIFADO_01689

Subsystem: tRNA